RHEA:46280: sphingolipid 8-(E)-desaturase

Enzyme classification: EC 1.14.19.18, sphingolipid 8-(E)-desaturase
Equation: an N-acylsphing-4-enine + 2 Fe(II)-[cytochrome b5] + O2 + 2 H(+) = a (4E,8E)-4-sphinga-4,8-dienine ceramide + 2 Fe(III)-[cytochrome b5] + 2 H2O
Left side:
- an N-acylsphing-4-enine [N-acylsphingosine]: CHEBI:52639; formula C19H36NO3R, charge 0; SMILES [1*]C(=O)N[C@@H](CO)[C@H](O)/C=C/CCCCCCCCCCCCC
- O2 [dioxygen]: CHEBI:15379; formula O2, charge 0; SMILES O=O
- 2 x Fe(II)-[cytochrome b5]: GENERIC:10438; reactive part Fe(2+) (CHEBI:29033)
- 2 x H(+) [hydron]: CHEBI:15378; formula H, charge 1; SMILES [H+]
Right side:
- a (4E,8E)-4-sphinga-4,8-dienine ceramide [N-acyl-(4E,8E)-sphinga-4,8-dienine]: CHEBI:85953; formula C19H34NO3R, charge 0; SMILES *C(=O)N[C@@H](CO)[C@H](O)/C=C/CC/C=C/CCCCCCCCC
- 2 x Fe(III)-[cytochrome b5]: GENERIC:10439; reactive part Fe(3+) (CHEBI:29034)
- 2 x H2O [water]: CHEBI:15377; formula H2O, charge 0; SMILES O
Reaction SMILES (left to right): [1*]C(=O)N[C@@H](CO)[C@H](O)/C=C/CCCCCCCCCCCCC.[Fe+2].[Fe+2].O=O.[H+].[H+]>>*C(=O)N[C@@H](CO)[C@H](O)/C=C/CC/C=C/CCCCCCCCC.[Fe+3].[Fe+3].[H]O[H].[H]O[H]
Status: approved, chemically balanced.
Cross-references: MetaCyc RXN-16374; KEGG R11005

Enzymes curated in Swiss-Prot (6 proteins, 6 organisms):
- Candida albicans (strain SC5314 / ATCC MYA-2876) (Yeast): SLD1, Delta 8-(E)-sphingolipid desaturase (Q5AEK8; experimental; PMID:19047747)
- Kluyveromyces lactis (Yeast) (Candida sphaerica): SLD, Delta 8-(E)-sphingolipid desaturase (Q8NKG8; experimental; PMID:12402089)
- Lachancea kluyveri (strain ATCC 58438 / CBS 3082 / BCRC 21498 / NBRC 1685 / JCM 7257 / NCYC 543 / NRRL Y-12651) (Yeast) (Saccharomyces kluyveri): SLD, Delta 8-(E)-sphingolipid desaturase (Q8NKG9; experimental; PMID:12402089)
- Aspergillus nidulans (strain FGSC A4 / ATCC 38163 / CBS 112.46 / NRRL 194 / M139) (Emericella nidulans): sdeA, Delta 8-(E)-sphingolipid desaturase (C8V7U7; physiological direction left-to-right; by similarity)
- Kluyveromyces lactis (strain ATCC 8585 / CBS 2359 / DSM 70799 / NBRC 1267 / NRRL Y-1140 / WM37) (Yeast) (Candida sphaerica): SLD, Delta 8-(E)-sphingolipid desaturase (Q6CMK7; by similarity)
- Komagataella phaffii (strain GS115 / ATCC 20864) (Yeast) (Pichia pastoris): PAS_chr1-1_0013, Delta 8-(E)-sphingolipid desaturase (C4QVU3; curator inference; PMID:16339149)

Literature: PMID:15978045, PMID:19047747, PMID:10328826, PMID:12402089, PMID:16339149, PMID:11368168
